Pathway: pectin degradation
Organism: Yersinia pseudotuberculosis serotype IB (strain PB1/+)

Class: Glycan metabolism

Sub-pathway: 2-dehydro-3-deoxy-D-gluconate from pectin
Step 4 of 5: 4-deoxy-L-threo-5-hexosulose-uronate ketol-isomerase, gene kduI (YPTS_2430), UniProt B2K682, EC 5.3.1.17
  5-dehydro-4-deoxy-D-glucuronate = 3-deoxy-D-glycero-2,5-hexodiulosonate [RHEA:23896]
  Cofactors: Zn(2+)
  Function: Catalyzes the isomerization of 5-dehydro-4-deoxy-D-glucuronate to 3-deoxy-D-glycero-2,5-hexodiulosonate.
  Evidence for the pathway: by sequence model
